Organism: Avena sativa (Oat)

Member: Protochlorophyllide reductase, UniProt P15904, EC 1.3.1.33
  chlorophyllide a + NADP(+) = protochlorophyllide a + NADPH + H(+) [RHEA:11132]
  Location: Plastid, chloroplast
  Function: Phototransformation of protochlorophyllide (Pchlide) to chlorophyllide (Chlide).

Pathway: chlorophyll biosynthesis (porphyrin-containing compound metabolism) in Avena sativa (Oat).
